MNXR149240: dTDP-4-dehydro-6-deoxy-alpha-D-glucopyranose hydro-lyase (dTDP-2,6-dideoxy-D-glycero-hex-2-enos-4-ulose-forming)

Reaction: dTDP-4-dehydro-6-deoxy-alpha-D-glucose (MNXM1363974) = dTDP-3,4-didehydro-2,6-dideoxy-alpha-D-glucose (MNXM6260) + H2O (WATER)
Mass and charge balanced.
Compounds:
- dTDP-4-dehydro-6-deoxy-alpha-D-glucose (MNXM1363974; chebi:57649), C16H22N2O15P2, charge -2, SMILES CC1=CN([C@H]2C[C@H](O)[C@@H](COP(=O)([O-])OP(=O)([O-])O[C@H]3O[C@H](C)C(=O)[C@H](O)[C@H]3O)O2)C(=O)NC1=O
- dTDP-3,4-didehydro-2,6-dideoxy-alpha-D-glucose (MNXM6260; chebi:84540), C16H20N2O14P2, charge -2, SMILES CC1=CN([C@H]2C[C@H](O)[C@@H](COP(=O)([O-])OP(=O)([O-])O[C@@H]3CC(=O)C(=O)[C@@H](C)O3)O2)C(=O)NC1=O
- H2O (WATER; mnx:WATER), H2O, charge 0, SMILES [H]O[H]
EC numbers: 4.2.1.-; 4.2.1.159 (dTDP-4-dehydro-6-deoxy-alpha-D-glucopyranose 2,3-dehydratase)

The same reaction in each source database:
- KEGG R05518 (dTDP-4-dehydro-6-deoxy-alpha-D-glucopyranose hydro-lyase (dTDP-2,6-dideoxy-D-glycero-hex-2-enos-4-ulose-forming)): dTDP-4-oxo-6-deoxy-D-glucose <=> dTDP-3,4-dioxo-2,6-dideoxy-D-glucose + H2O
- MetaCyc RXN-16567: dTDP-4-dehydro-6-deoxy-alpha-D-glucopyranose = dTDP-3,4-didehydro-2,6-dideoxy-alpha-D-glucose + H2O
- Rhea 47972: dTDP-4-dehydro-6-deoxy-alpha-D-glucose = dTDP-3,4-didehydro-2,6-dideoxy-alpha-D-glucose + H2O
- ModelSEED rxn03807 (4,6-Dideoxy-4-oxo-dTDP-D-glucose 2,3-hydro-lyase (dTDP-3,4-dioxo-2,6-dideoxy-D-glucose-forming); OleV; R05518): dTDP-4-oxo-6-deoxy-D-glucose = H2O + dTDP-3,4-dioxo-2,6-dideoxy-D-glucose
- ModelSEED rxn06929 (4,6-Dideoxy-4-oxo-dTDP-D-glucose 2,3-hydro-lyase (dTDP-3,4-dioxo-2,6-dideoxy-D-glucose-forming); OleV): dTDP-4-oxo-6-deoxy-D-glucose = H2O + dTDP-3,4-dioxo-2,6-dideoxy-D-glucose
